Text mining of the figure suggests these Homo sapiens genes: ESX1, IRF3, TBK1, OASL, CGAS

Caption: Antimicrobial autophagy is inhibited in Mycobacterium leprae infections through the activation of the type I interferon (IFN) pathway. After being inside the host cell, M. leprae is able to disrupt the phagosomal membrane by a mechanism that is dependent on the mycobacterial ESX-1 secretion system. Then, bacterial DNA activates the cyclic GMP-AMP synthase (cGAS)/stimulator of interferon genes (STING)/TANK-binding kinase 1 (TBK1) pathway and promotes interferon regulatory factor 3 (IRF3) translocation, which induces IFN-β production. In response to an autocrine and/or paracrine IFN-β stimulus, macrophages increase OASL expression. OASL production inhibits bacterial clearance, blocking LC3-dependent autophagy, and promotes mycobacterial survival by creating a permissive microenvironment for sustainable growth and disease progression.
Paper: Type I Interferons, Autophagy and Host Metabolism in Leprosy. Thiago Gomes Toledo Pinto, et al. Front Immunol. 2018;9:806. PMC5932357, F2
Pathway figure: Antimicrobial autophagy is inhibited in Mycobacterium leprae infections through the activation of the type I interferon (IFN) pathway
